Thiophanate
Mus musculus, Comparative Toxicogenomics Database, MeSH D013875

Interactions in context:
- [Dietary Fats co-treated with 2-chloro-N-(4-chlorobiphenyl-2-yl)nicotinamide co-treated with Captan co-treated with Chlorpyrifos co-treated with thiacloprid co-treated with Thiophanate co-treated with Ziram] results in increased expression of ABCC2 mRNA (PMID 32745781)
- [Dietary Fats co-treated with 2-chloro-N-(4-chlorobiphenyl-2-yl)nicotinamide co-treated with Captan co-treated with Chlorpyrifos co-treated with thiacloprid co-treated with Thiophanate co-treated with Ziram] results in increased expression of ABCC3 mRNA (PMID 32745781)
- [Ziram co-treated with Thiophanate co-treated with Captan co-treated with Chlorpyrifos co-treated with 2-chloro-N-(4-chlorobiphenyl-2-yl)nicotinamide co-treated with thiacloprid] results in increased expression of ACOX1 mRNA (PMID 32736067)
- [Ziram co-treated with Thiophanate co-treated with Captan co-treated with Chlorpyrifos co-treated with 2-chloro-N-(4-chlorobiphenyl-2-yl)nicotinamide co-treated with thiacloprid] results in increased expression of CD36 mRNA (PMID 32736067)
- [Ziram co-treated with Thiophanate co-treated with Captan co-treated with Chlorpyrifos co-treated with 2-chloro-N-(4-chlorobiphenyl-2-yl)nicotinamide co-treated with thiacloprid] results in increased expression of CPT1A mRNA (PMID 32736067)
- [Dietary Fats co-treated with 2-chloro-N-(4-chlorobiphenyl-2-yl)nicotinamide co-treated with Captan co-treated with Chlorpyrifos co-treated with thiacloprid co-treated with Thiophanate co-treated with Ziram] results in increased expression of CYP2B10 mRNA (PMID 32745781)
- [Ziram co-treated with Thiophanate co-treated with Captan co-treated with Chlorpyrifos co-treated with 2-chloro-N-(4-chlorobiphenyl-2-yl)nicotinamide co-treated with thiacloprid] results in increased expression of CYP2B10 mRNA (PMID 32736067)
- [Dietary Fats co-treated with 2-chloro-N-(4-chlorobiphenyl-2-yl)nicotinamide co-treated with Captan co-treated with Chlorpyrifos co-treated with thiacloprid co-treated with Thiophanate co-treated with Ziram] results in increased expression of CYP2B9 mRNA (PMID 32745781)
- [Dietary Fats co-treated with 2-chloro-N-(4-chlorobiphenyl-2-yl)nicotinamide co-treated with Captan co-treated with Chlorpyrifos co-treated with thiacloprid co-treated with Thiophanate co-treated with Ziram] results in increased expression of CYP2C29 mRNA (PMID 32745781)
- [Ziram co-treated with Thiophanate co-treated with Captan co-treated with Chlorpyrifos co-treated with 2-chloro-N-(4-chlorobiphenyl-2-yl)nicotinamide co-treated with thiacloprid] results in increased expression of CYP2C55 mRNA (PMID 32736067)
- [Ziram co-treated with Thiophanate co-treated with Captan co-treated with Chlorpyrifos co-treated with 2-chloro-N-(4-chlorobiphenyl-2-yl)nicotinamide co-treated with thiacloprid] results in increased expression of CYP3A11 mRNA (PMID 32736067)
- [Ziram co-treated with Thiophanate co-treated with Captan co-treated with Chlorpyrifos co-treated with 2-chloro-N-(4-chlorobiphenyl-2-yl)nicotinamide co-treated with thiacloprid] results in increased expression of CYP4A10 mRNA (PMID 32736067)
- [Dietary Fats co-treated with 2-chloro-N-(4-chlorobiphenyl-2-yl)nicotinamide co-treated with Captan co-treated with Chlorpyrifos co-treated with thiacloprid co-treated with Thiophanate co-treated with Ziram] results in increased expression of CYP4A14 mRNA (PMID 32745781)
- [Ziram co-treated with Thiophanate co-treated with Captan co-treated with Chlorpyrifos co-treated with 2-chloro-N-(4-chlorobiphenyl-2-yl)nicotinamide co-treated with thiacloprid] results in increased expression of CYP4A14 mRNA (PMID 32736067)
- [Dietary Fats co-treated with 2-chloro-N-(4-chlorobiphenyl-2-yl)nicotinamide co-treated with Captan co-treated with Chlorpyrifos co-treated with thiacloprid co-treated with Thiophanate co-treated with Ziram] results in increased expression of DIO1 mRNA (PMID 32745781)
- [Ziram co-treated with Thiophanate co-treated with Captan co-treated with Chlorpyrifos co-treated with 2-chloro-N-(4-chlorobiphenyl-2-yl)nicotinamide co-treated with thiacloprid] results in increased expression of ECI1 mRNA (PMID 32736067)
- [Ziram co-treated with Thiophanate co-treated with Captan co-treated with Chlorpyrifos co-treated with 2-chloro-N-(4-chlorobiphenyl-2-yl)nicotinamide co-treated with thiacloprid] results in increased expression of GFAP protein (PMID 32736067)
- [Dietary Fats co-treated with 2-chloro-N-(4-chlorobiphenyl-2-yl)nicotinamide co-treated with Captan co-treated with Chlorpyrifos co-treated with thiacloprid co-treated with Thiophanate co-treated with Ziram] results in increased expression of HMGCS2 mRNA (PMID 32745781)
- [Dietary Fats co-treated with 2-chloro-N-(4-chlorobiphenyl-2-yl)nicotinamide co-treated with Captan co-treated with Chlorpyrifos co-treated with thiacloprid co-treated with Thiophanate co-treated with Ziram] results in increased expression of INS1 protein (PMID 32745781)
- NR1I3 protein affects the susceptibility to [2-chloro-N-(4-chlorobiphenyl-2-yl)nicotinamide co-treated with Captan co-treated with Chlorpyrifos co-treated with Thiophanate co-treated with thiacloprid co-treated with Ziram] (PMID 29950287)
- [Ziram co-treated with Thiophanate co-treated with Captan co-treated with Chlorpyrifos co-treated with 2-chloro-N-(4-chlorobiphenyl-2-yl)nicotinamide co-treated with thiacloprid] results in increased expression of PDGFRB protein (PMID 32736067)
- [Dietary Fats co-treated with 2-chloro-N-(4-chlorobiphenyl-2-yl)nicotinamide co-treated with Captan co-treated with Chlorpyrifos co-treated with thiacloprid co-treated with Thiophanate co-treated with Ziram] results in increased expression of SERPINE1 mRNA (PMID 32745781)
- [Dietary Fats co-treated with 2-chloro-N-(4-chlorobiphenyl-2-yl)nicotinamide co-treated with Captan co-treated with Chlorpyrifos co-treated with thiacloprid co-treated with Thiophanate co-treated with Ziram] results in increased expression of SLC16A2 mRNA (PMID 32745781)
- [Dietary Fats co-treated with 2-chloro-N-(4-chlorobiphenyl-2-yl)nicotinamide co-treated with Captan co-treated with Chlorpyrifos co-treated with thiacloprid co-treated with Thiophanate co-treated with Ziram] results in increased expression of SULT1B1 mRNA (PMID 32745781)
- [2-chloro-N-(4-chlorobiphenyl-2-yl)nicotinamide co-treated with Captan co-treated with Chlorpyrifos co-treated with thiacloprid co-treated with Thiophanate co-treated with Ziram] results in increased expression of THRSP mRNA (PMID 32745781)
- [Dietary Fats co-treated with 2-chloro-N-(4-chlorobiphenyl-2-yl)nicotinamide co-treated with Captan co-treated with Chlorpyrifos co-treated with thiacloprid co-treated with Thiophanate co-treated with Ziram] results in decreased expression of THRSP mRNA (PMID 32745781)
- Dietary Fats inhibits the reaction [[2-chloro-N-(4-chlorobiphenyl-2-yl)nicotinamide co-treated with Captan co-treated with Chlorpyrifos co-treated with thiacloprid co-treated with Thiophanate co-treated with Ziram] results in increased expression of THRSP mRNA] (PMID 32745781)
- [Dietary Fats co-treated with 2-chloro-N-(4-chlorobiphenyl-2-yl)nicotinamide co-treated with Captan co-treated with Chlorpyrifos co-treated with thiacloprid co-treated with Thiophanate co-treated with Ziram] results in increased expression of UGT2B5 mRNA (PMID 32745781)

Effects on cell and tissue processes:
- [2-chloro-N-(4-chlorobiphenyl-2-yl)nicotinamide co-treated with Captan co-treated with Chlorpyrifos co-treated with thiacloprid co-treated with Thiophanate co-treated with Ziram] affects acetate metabolic process, in Feces (PMID 32745781)
- [[2-chloro-N-(4-chlorobiphenyl-2-yl)nicotinamide co-treated with Captan co-treated with Chlorpyrifos co-treated with thiacloprid co-treated with Thiophanate co-treated with Ziram] affects acetate metabolic process] which results in increased abundance of Acetates, in Feces (PMID 32745781)
- [Ziram co-treated with Thiophanate co-treated with Captan co-treated with Chlorpyrifos co-treated with 2-chloro-N-(4-chlorobiphenyl-2-yl)nicotinamide co-treated with thiacloprid] results in increased cell population proliferation, in Hippocampus, Astrocytes (PMID 32736067)
- [2-chloro-N-(4-chlorobiphenyl-2-yl)nicotinamide co-treated with Captan co-treated with Chlorpyrifos co-treated with thiacloprid co-treated with Thiophanate co-treated with Ziram] affects cholesterol metabolic process, in Plasma (PMID 32745781)
- [[2-chloro-N-(4-chlorobiphenyl-2-yl)nicotinamide co-treated with Captan co-treated with Chlorpyrifos co-treated with thiacloprid co-treated with Thiophanate co-treated with Ziram] affects cholesterol metabolic process] which results in increased abundance of Cholesterol, in Plasma (PMID 32745781)
- [Dietary Fats co-treated with 2-chloro-N-(4-chlorobiphenyl-2-yl)nicotinamide co-treated with Captan co-treated with Chlorpyrifos co-treated with thiacloprid co-treated with Thiophanate co-treated with Ziram] affects cholesterol metabolic process, in Plasma (PMID 32745781)
- [[Dietary Fats co-treated with 2-chloro-N-(4-chlorobiphenyl-2-yl)nicotinamide co-treated with Captan co-treated with Chlorpyrifos co-treated with thiacloprid co-treated with Thiophanate co-treated with Ziram] affects cholesterol metabolic process] which results in increased abundance of Cholesterol, in Plasma (PMID 32745781)
- [[Dietary Fats co-treated with 2-chloro-N-(4-chlorobiphenyl-2-yl)nicotinamide co-treated with Captan co-treated with Chlorpyrifos co-treated with thiacloprid co-treated with Thiophanate co-treated with Ziram] affects cholesterol metabolic process] which results in increased abundance of Cholesterol, LDL, in Plasma (PMID 32745781)
- [2-chloro-N-(4-chlorobiphenyl-2-yl)nicotinamide co-treated with Captan co-treated with Chlorpyrifos co-treated with thiacloprid co-treated with Thiophanate co-treated with Ziram] affects fatty acid metabolic process, in Feces (PMID 32745781)
- [[2-chloro-N-(4-chlorobiphenyl-2-yl)nicotinamide co-treated with Captan co-treated with Chlorpyrifos co-treated with thiacloprid co-treated with Thiophanate co-treated with Ziram] affects fatty acid metabolic process] which affects the abundance of Fatty Acids, in Feces (PMID 32745781)
- [2-chloro-N-(4-chlorobiphenyl-2-yl)nicotinamide co-treated with Captan co-treated with Chlorpyrifos co-treated with thiacloprid co-treated with Thiophanate co-treated with Ziram] affects glucose metabolic process, in Feces (PMID 32745781)
- [[2-chloro-N-(4-chlorobiphenyl-2-yl)nicotinamide co-treated with Captan co-treated with Chlorpyrifos co-treated with thiacloprid co-treated with Thiophanate co-treated with Ziram] affects glucose metabolic process] which results in increased abundance of Glucose, in Feces (PMID 32745781)
- [Ziram co-treated with Thiophanate co-treated with Captan co-treated with Chlorpyrifos co-treated with 2-chloro-N-(4-chlorobiphenyl-2-yl)nicotinamide co-treated with thiacloprid] results in decreased locomotion involved in locomotory behavior (PMID 32736067)
- [Ziram co-treated with Thiophanate co-treated with Captan co-treated with Chlorpyrifos co-treated with 2-chloro-N-(4-chlorobiphenyl-2-yl)nicotinamide co-treated with thiacloprid] affects social behavior (PMID 32736067)
- [2-chloro-N-(4-chlorobiphenyl-2-yl)nicotinamide co-treated with Captan co-treated with Chlorpyrifos co-treated with thiacloprid co-treated with Thiophanate co-treated with Ziram] affects succinate metabolic process, in Feces (PMID 32745781)
- [[2-chloro-N-(4-chlorobiphenyl-2-yl)nicotinamide co-treated with Captan co-treated with Chlorpyrifos co-treated with thiacloprid co-treated with Thiophanate co-treated with Ziram] affects succinate metabolic process] which results in decreased abundance of Succinic Acid, in Feces (PMID 32745781)
- [2-chloro-N-(4-chlorobiphenyl-2-yl)nicotinamide co-treated with Captan co-treated with Chlorpyrifos co-treated with thiacloprid co-treated with Thiophanate co-treated with Ziram] affects urea metabolic process, in Urine (PMID 32745781)
- [[2-chloro-N-(4-chlorobiphenyl-2-yl)nicotinamide co-treated with Captan co-treated with Chlorpyrifos co-treated with thiacloprid co-treated with Thiophanate co-treated with Ziram] affects urea metabolic process] which affects the abundance of Urea, in Urine (PMID 32745781)
- [Dietary Fats co-treated with 2-chloro-N-(4-chlorobiphenyl-2-yl)nicotinamide co-treated with Captan co-treated with Chlorpyrifos co-treated with thiacloprid co-treated with Thiophanate co-treated with Ziram] results in increased white fat cell differentiation, in Epididymis (PMID 32745781)
- [Dietary Fats co-treated with 2-chloro-N-(4-chlorobiphenyl-2-yl)nicotinamide co-treated with Captan co-treated with Chlorpyrifos co-treated with thiacloprid co-treated with Thiophanate co-treated with Ziram] results in increased white fat cell differentiation, in Subcutaneous Fat (PMID 32745781)
